mmu-miR-5129-5p
Mus musculus, miRTarBase

Content: experimentally tested microRNA to target interactions; genes are those of the organism named

Weak evidence from HITS-CLIP, PMID 21258322 (4):
- Ankrd40 (ankyrin repeat domain 40)
- Faf2 (Fas associated factor family member 2)
- Gm4841 (predicted gene 4841)
- Pctp (phosphatidylcholine transfer protein)

Weak evidence from HITS-CLIP, PMID 23142080 (5):
- Cd8b1 (CD8 subunit beta 1)
- Edaradd (EDAR associated via death domain)
- Yipf5 (Yip1 domain family, member 5)
- Bean1 (brain expressed, associated with Nedd4, 1)
- Tbc1d2 (TBC1 domain family, member 2)

Weak evidence from HITS-CLIP, PMID 23597149 (2):
Fbrs Gcm1

Weak evidence from HITS-CLIP, PMID 25083871 (2):
- Hdac7 (histone deacetylase 7)
- Slc16a9 (solute carrier family 16 (monocarboxylic acid transporters), member 9)
